Signaling by Leptin

Organism: Homo sapiens
Source: Reactome R-HSA-2586552

Part of: Signaling Pathways

Leptin (LEP, OB, OBS), a circulating adipokine, and its receptor LEPR (DB, OBR) control food intake and energy balance and are implicated in obesity-related diseases (recently reviewed in Amitani et al. 2013, Dunmore and Brown 2013, Cottrell and Mercer 2012, La Cava 2012, Marroqui et al. 2012, Paz-Filho et al. 2012, Denver et al. 2011, Lee 2011, Marino et al. 2011, Morton and Schwartz 2011, Scherer and Buettner 2011, Shan and Yeo 2011, Wauman and Tavernier 2011, Dardeno et al. 2010, Bjorbaek 2009, Morris and Rui 2009, Myers et al. 2008), including cancer (Guo et al. 2012), inflammation (Newman and Gonzalez-Perez 2013, Iikuni et al. 2008), and angiogenesis (Gonzalez-Perez et al. 2013).
The identification of spontaneous mutations in the leptin gene (ob or LEP) and the leptin receptor gene (Ob-R, db or LEPR) genes in mice opened up a new field in obesity research. Leptin was discovered as the product of the gene affected by the ob (obesity) mutation, which causes obesity in mice. Likewise LEPR is the product of the gene affected by the db (diabetic) mutation. Leptin binding to LEPR induces canonical (JAK2/STATs; MAPK/ERK 1/2, PI-3K/AKT) and non-canonical signaling pathways (PKC, JNK, p38 MAPK and AMPK) in diverse cell types. The binding of leptin to the long isoform of LEPR (OB-Rl) initiates a phosphorylation cascade that results in transcriptional activation of target genes by STAT5 and STAT3 and activation of the PI3K pathway(not shown here), the MAPK/ERK pathway, and the mTOR/S6K pathway. Shorter LEPR isoforms with truncated intracellular domains are unable to activate the STAT pathway, but can transduce signals by way of activation of JAK2, IRS-1 or ERKs, including MAPKs.
LEPR is constitutively bound to the JAK2 kinase. Binding of LEP to LEPR causes a conformational change in LEPR that activates JAK2 autophosphorylation followed by phosphorylation of LEPR by JAK2. Phosphorylated LEPR binds STAT3, STAT5, and SHP2 which are then phosphorylated by JAK2. Phosphorylated JAK2 binds SH2B1 which then binds IRS1/2, resulting in phosphorylation of IRS1/2 by JAK2. Phosphorylated STAT3 and STAT5 dimerize and translocate to the nucleus where they activate transcription of target genes (Jovanovic et al. 2010). SHP2 activates the MAPK pathway. IRS1/2 activate the PI3K/AKT pathway which may be the activator of mTOR/S6K.
Several isoforms of LEPR have been identified (reviewed in Gorska et al. 2010). The long isoform (LEPRb, OBRb) is expressed in the hypothalamus and all types of immune cells. It is the only isoform known to fully activate signaling pathways in response to leptin. Shorter isoforms (LEPRa, LEPRc, LEPRd, and a soluble isoform LEPRe) are able to interact with JAK kinases and activate other pathways, however their roles in energy homeostasis are not fully characterized.
Evidence (PubMed): 23565489, 20198122, 23562747, 20553370, 21147620, 21622208, 17937601, 20600241, 22448029, 21713385, 22249808, 19724019, 22458591, 21489811, 21331644, 21677426, 22991412, 21527729, 22211890, 20029269, 23579596, 22289780

Steps in order:

Step 1. LEP Binds LEPR:JAK2
Analysis of a structural model of the Leptin-LEPR complex using as a basis the complex formed by granulocyte-colony stimulator factor (GCSF) and its receptor G-CSF R (Hiroike et al., 2000) suggested that helices I and III of the human leptin structure were likely sites of interaction with the cytokine binding domain of leptin receptor (Gonzalez and Leavis, 2003). It is believed that the Leptin receptor (LEPR) is a dimer constitutively bound in a complex with JAK2 kinase (Couturier and Jockers 2003). It has been proposed that one molecule of Leptin binds each monomer of LEPR (Luoh et al. 1997, Mistrik et al. 2004), however these suggestions need further proof becasue the structure of the Leptin:LEPR complex has not yet been solved.
Inputs: 2 LEP [extracellular region] + LEPR:JAK2 [plasma membrane]
Outputs: LEP:LEPR:JAK2 [plasma membrane]
Where:
  LEPR:JAK2 = complex of LEPR dimer, 2 JAK2
  LEPR dimer = complex of 2 LEPR-1
  LEP:LEPR:JAK2 = complex of 2 LEP, LEPR:JAK2
Evidence (PubMed): 12734179, 10944457, 12897384, 15051545, 9061609
Next: step 2

Step 2. JAK2 Autophosphorylates in Response to Leptin
As inferred from mouse, binding of Leptin (LEP) to the Leptin receptor (LEPR) causes a conformational change in LEPR that activates autophosphorylation of JAK2 at multiple tyrosine residues. Phosphorylated JAK2 has much higher kinase activity than unphosphorylated JAK2.
As inferred from mouse, the kinase inhibitory domain of SOCS3 interacts with the activation loop of jAK2 and inhibits the phosphorylation of JAK2.
Inputs: LEP:LEPR:JAK2 [plasma membrane] + 24 ATP [cytosol]
Outputs: 24 ADP [cytosol] + LEP:LEPR:p-JAK2 [plasma membrane]
Enzyme or catalyst: LEP:LEPR:JAK2 [plasma membrane], protein tyrosine kinase activity (active unit: JAK2) (EC 2.7.10.2)
Inhibited by: LEP:p-LEPR:p-JAK2:SOCS3 [plasma membrane]
Where:
  LEP:LEPR:p-JAK2 = complex of 2 LEP, LEPR:p-JAK2
  LEPR:p-JAK2 = complex of 2 p-12Y-JAK2, LEPR dimer
  p-12Y-JAK2: with O4'-phospho-L-tyrosine at 868, O4'-phospho-L-tyrosine at 966, O4'-phospho-L-tyrosine at 972, O4'-phospho-L-tyrosine at 1008, O4'-phospho-L-tyrosine at 813, O4'-phospho-L-tyrosine at 119, O4'-phospho-L-tyrosine at 221, O4'-phospho-L-tyrosine at 372, O4'-phospho-L-tyrosine at 373, O4'-phospho-L-tyrosine at 570, O4'-phospho-L-tyrosine at 637, O4'-phospho-L-tyrosine at 1007
  LEP:p-LEPR:p-JAK2:SOCS3 = complex of LEP:p-LEPR:p-JAK2, 2 SOCS3
  LEP:p-LEPR:p-JAK2 = complex of 2 LEP, p-LEPR:p-JAK2
  p-LEPR:p-JAK2 = complex of 2 p-12Y-JAK2, p-Y986,Y1079,Y1141-LEPR dimer
  p-Y986,Y1079,Y1141-LEPR dimer = complex of 2 p-Y986,Y1079,Y1141-LEPR-1
  p-Y986,Y1079,Y1141-LEPR-1: with O4'-phospho-L-tyrosine at 986, O4'-phospho-L-tyrosine at 1079, O4'-phospho-L-tyrosine at 1141
Evidence (PubMed): 10514492
Next: step 3

Step 3. JAK2 Phosphorylates LEPR
Phosphorylated JAK2 phosphorylates the Leptin receptor (LEPR or OB-Rl, long isoform) at multiple tyrosine residues in the C-terminal, cytoplasmic domain (Bjorbaek et al. 1997, White et al. 1997, Ghilardi and Skoda 1997, Carpenter et al. 1998). The phosphotyrosines residues of LEPR then act as docking sites for downstream effectors STAT5, STAT3, SHP2, SH2B1, and SOCS3.
Inputs: LEP:LEPR:p-JAK2 [plasma membrane] + 6 ATP [cytosol]
Outputs: LEP:p-LEPR:p-JAK2 [plasma membrane] + 6 ADP [cytosol]
Enzyme or catalyst: LEP:LEPR:p-JAK2 [plasma membrane], protein tyrosine kinase activity (active unit: p-12Y-JAK2) (EC 2.7.10.2)
Evidence (PubMed): 9020115, 9405487, 9600917, 9092791
Next: step 9, step 19, step 4, step 14, step 17

Step 4. Phosphorylated LEPR Binds STAT3
STAT3 binds phosphotyrosine-1141 of the C-terminal, cytoplasmic region of LEPR (Bjorbaek et al. 1997). Only the long isoform of LEPR has tyrosine-1141 and consequently only the long isoform of LEPR activates STAT3. Short isoforms of LEPR exist but their function is uncertain. Shorter LEPR isoforms bind JAK2 and can signal through IRS-1 or ERKs, including MAPKs (Bjorbaek et al. 1997).
Inputs: LEP:p-LEPR:p-JAK2 [plasma membrane] + 2 STAT3 [cytosol]
Outputs: LEP:p-LEPR:p-JAK2:STAT3 [plasma membrane]
Where:
  LEP:p-LEPR:p-JAK2:STAT3 = complex of LEP:p-LEPR:p-JAK2, 2 STAT3
Evidence (PubMed): 9405487
Next: step 5

Step 5. JAK2 Phosphoryates STAT3 in Response to Leptin
Phosphorylated JAK2 in the LEP:LEPR:JAK2:STAT3 complex phosphorylates STAT3 at tyrosine-705 (Bjorbaek et al. 1997).
Inputs: LEP:p-LEPR:p-JAK2:STAT3 [plasma membrane] + 2 ATP [cytosol]
Outputs: LEP:p-LEPR:p-JAK2:p-STAT3 [plasma membrane] + 2 ADP [cytosol]
Enzyme or catalyst: LEP:p-LEPR:p-JAK2:STAT3 [plasma membrane], protein tyrosine kinase activity (active unit: p-12Y-JAK2) (EC 2.7.10.2)
Where:
  LEP:p-LEPR:p-JAK2:p-STAT3 = complex of LEP:p-LEPR:p-JAK2, 2 p-Y705-STAT3(1-770)
  p-Y705-STAT3(1-770): with O4'-phospho-L-tyrosine at 705
Evidence (PubMed): 9405487
Next: step 6

Step 6. Phosphorylated STAT3 Dissociates from Leptin Receptor
Phosphorylated STAT3 dissociates from LEPR in the LEP:LEPR:JAK2 complex, dimerizes, and translocates to the nucleus.
Inputs: LEP:p-LEPR:p-JAK2:p-STAT3 [plasma membrane]
Outputs: LEP:p-LEPR:p-JAK2 [plasma membrane] + 2 p-Y705-STAT3(1-770) [cytosol]
Evidence (PubMed): 9405487
Next: step 7

Step 7. Phosphorylated STAT3 Forms Dimers
As inferred from mouse, both non-phosphorylated and phosphorylated STAT3 can form dimers and enter the nucleus. Phosphorylation of STAT3 appears to change the equilibrium between these states, causing accumulation of phosphorylated STAT3 in the nucleus. Phosphorylated STAT3 dimers also activate transcription more efficiently.
Inputs: 2 p-Y705-STAT3(1-770)
Outputs: 2x(p-Y705-STAT3)
Compartment: cytosol
Where:
  2x(p-Y705-STAT3) = complex of 2 p-Y705-STAT3(1-770)
Follows, from another pathway: p-Y705-STAT3 dissociates from IL6 receptor (in Activation of STAT3 by cadherin engagement); MET phosphorylates STAT3 (in MET activates STAT3); PTK6 phosphorylates STAT3 (in PTK6 Activates STAT3)
Next: step 8

Step 8. Phosphorylated STAT3 Dimer Translocates to the Nucleus
As inferred from mouse, both non-phosphorylated and phosphorylated STAT3 are imported and exported from the nucleus. Phosphorylation shifts the equilibrium distribution of STAT3 to the nucleus.
Inputs: 2x(p-Y705-STAT3) [cytosol]
Outputs: 2x(p-Y705-STAT3) [nucleoplasm]
Leads on, in another pathway, to: STAT3 binds SOCS3 promoter (in PTK6 Activates STAT3)

Step 9. Phosphorylated LEPR Binds STAT5
STAT5 interacts with phosphotyrosine-1079 of LEPR in the LEP:LEPR:JAK2 complex, bringing STAT5 in proximity to the JAK2 kinase (Briscoe et al. 2001).
Inputs: LEP:p-LEPR:p-JAK2 [plasma membrane] + 2 STAT5A,STAT5B [cytosol]
Outputs: LEP:p-LEPR:p-JAK2:STAT5 [plasma membrane]
Where:
  STAT5A,STAT5B = any of STAT5A, STAT5B
  LEP:p-LEPR:p-JAK2:STAT5 = complex of LEP:p-LEPR:p-JAK2, 2 STAT5A,STAT5B
Evidence (PubMed): 11448122
Next: step 10

Step 10. JAK2 Phosphorylates STAT5 in Response to Leptin
Phosphorylated JAK2 phosphorylates STAT5 (at phosphotyrosine-694 of STAT5A and probably at the homologous residue in STAT5B) while STAT5 and JAK2 are bound to LEPR (Briscoe et al. 2001).
Inputs: LEP:p-LEPR:p-JAK2:STAT5 [plasma membrane] + 2 ATP [cytosol]
Outputs: LEP:p-LEPR:p-JAK2:p-STAT5 [plasma membrane] + 2 ADP [cytosol]
Enzyme or catalyst: LEP:p-LEPR:p-JAK2:STAT5 [plasma membrane], protein tyrosine kinase activity (active unit: p-12Y-JAK2) (EC 2.7.10.2)
Where:
  LEP:p-LEPR:p-JAK2:p-STAT5 = complex of LEP:p-LEPR:p-JAK2, 2 p-STAT5A, p-STAT5B
  p-STAT5A, p-STAT5B = any of p-Y694-STAT5A, p-Y699-STAT5B
  p-Y694-STAT5A: with O4'-phospho-L-tyrosine at 694
  p-Y699-STAT5B: with O4'-phospho-L-tyrosine at 699
Evidence (PubMed): 11448122
Next: step 11

Step 11. Phosphorylated STAT5 Dissociates from Leptin Receptor
Phosphorylated STAT5 dissociates from LEPR, dimerizes, and then translocates to the nucleus.
Inputs: LEP:p-LEPR:p-JAK2:p-STAT5 [plasma membrane]
Outputs: LEP:p-LEPR:p-JAK2 [plasma membrane] + 2 p-STAT5A, p-STAT5B [cytosol]
Evidence (PubMed): 11448122

Step 12. p-STAT5 dimerizes
Phosphorylated STAT5A and STAT5B form homodimers and heterodimers in the cytosol (Gaffen et al. 1996, Rosenthal et al. 1997, also inferred from mouse homologs). Phosphorylation of a critical tyrosine residue in the SH domain (Y694 in STAT5A and Y699 in STAT5B) and intramolecular interactions between hydrophobic residues in the SH domain are required for dimerization (inferred from mouse homologs).
Inputs: 2 p-STAT5A, p-STAT5B
Outputs: 2x(p-STAT5A,p-STAT5B)
Compartment: cytosol
Where:
  2x(p-STAT5A,p-STAT5B) = complex of 2 p-STAT5A, p-STAT5B
Evidence (PubMed): 9398404, 8702919
Follows, from another pathway: Phosphorylated STAT5 is released (in Interleukin-2 signaling); p-STAT5 dissociates from the receptor complex (in Interleukin-3, Interleukin-5 and GM-CSF signaling); p-STAT5A, p-STAT5B dissociate from IL7:p-Y449-IL7R:JAK1:IL2RG:p-JAK3:p-STAT5A,p-STAT5B (in Interleukin-7 signaling); p-STAT5 dissociates from EPO:phospho-EPOR:phospho-JAK2:LYN:IRS2 (in Erythropoietin activates STAT5)
Next: step 13

Step 13. STAT5 dimers translocate to the nucleus
Interleukin-7 (IL7)-activated Signal transducer and activator of transcription 5A or 5B (typically referred to as STAT5) is recruited rapidly to the promoters of IL7-regulated genes (Ye et al. 2001, Stanton & Brodeur 2005).
Inputs: 2x(p-STAT5A,p-STAT5B) [cytosol]
Outputs: p-STAT5 dimer [nucleoplasm]
Where:
  p-STAT5 dimer = complex of 2 p-STAT5
  p-STAT5 = any of p-Y694-STAT5A, p-Y699-STAT5B
Evidence (PubMed): 11728342, 15749844
Leads on, in another pathway, to: Phosphorylated STAT5 dimer binds the IL4R gene (in Differentiation of naive CD4+ T cells to T helper 2 cells (Th2 cells)); p-STAT5 dimers bind the BRWD1 gene promoter (in Interleukin-7 signaling); p-STAT5 binds CISH, SOCS1 and SOCS2 gene (in Interleukin-7 signaling); STAT5-dependent PIM1 gene expression downstream of FLT3 ITD and fusion mutants (in STAT5 activation downstream of FLT3 ITD mutants)

Step 14. Phosphorylated LEP:LEPR:JAK2 Binds SH2B1
The SH2 domain of SH2B1 binds phosphotyrosine-813 of JAK2 (Nishi et al. 2005, Li et al. 2007). Binding of SH2B1 to JAK2 enhances leptin-induced JAK2 activity. SH2B1 also recruits IRS1 for phosphorylation by JAK2 (Li et al. 2007).
Inputs: LEP:p-LEPR:p-JAK2 [plasma membrane] + 2 SH2B1-2 [cytosol]
Outputs: LEP:p-LEPR:p-JAK2:SH2B1 [plasma membrane]
Where:
  LEP:p-LEPR:p-JAK2:SH2B1 = complex of LEP:p-LEPR:p-JAK2, 2 SH2B1-2
Evidence (PubMed): 17565041, 15767667
Next: step 15

Step 15. Phosphorylated LEP:LEPR:JAK2:SH2B1 Binds IRS1/2
SH2B1 in the LEP:LEPR:JAK2:SH2B1 complex can bind either IRS1 or IRS2 (Duan et al. 2004, Li et al. 2007). The binding brings IRS1/2 into proximity with JAK2 for phosphorylation.
Inputs: 2 IRS1,2 [cytosol] + LEP:p-LEPR:p-JAK2:SH2B1 [plasma membrane]
Outputs: LEP:p-LEPR:p-JAK2:SH2B1:IRS1,2 [plasma membrane]
Where:
  IRS1,2 = any of IRS2, IRS1(1-1242)
  LEP:p-LEPR:p-JAK2:SH2B1:IRS1,2 = complex of 2 IRS1,2, LEP:p-LEPR:p-JAK2, 2 SH2B1-2
Evidence (PubMed): 17565041, 15316008
Next: step 16

Step 16. JAK2 Phosphorylates IRS in Response to Leptin
JAK2 phosphorylates IRS1/2 after IRS1/2 binds SH2B1 in the LEP:LEPR:JAK2:SH2B1 complex (Martin-Romero and Sanchez-Margalet 2001, Li et al. 2007). However, in some cells leptin may only affect phosphorylation of IRS1/2 when insulin signaling subsequently occurs (Szanto and Kahn 2000). As inferred from mouse and rat (Buettner et al. 2008, Hill et al. 2008) phosphorylated IRS1/2 then activates PI3K independently of STAT3 signaling.
Inputs: LEP:p-LEPR:p-JAK2:SH2B1:IRS1,2 [plasma membrane] + 2 ATP [cytosol]
Outputs: 2 ADP [cytosol] + LEP:p-LEPR:p-JAK2:SH2B1:p-IRS1,2 [plasma membrane]
Where:
  LEP:p-LEPR:p-JAK2:SH2B1:p-IRS1,2 = complex of LEP:p-LEPR:p-JAK2, 2 SH2B1-2, 2 p-Y-IRS1,p-Y-IRS2
  p-Y-IRS1,p-Y-IRS2 = any of p-Y-IRS1, p-Y-IRS2
  p-Y-IRS1: with O4'-phospho-L-tyrosine
  p-Y-IRS2: with O4'-phospho-L-tyrosine
Evidence (PubMed): 9405487, 17565041, 18516053, 11748924, 18382766, 10688912

Step 17. Phosphorylated LEPR Binds SHP2 (PTPN11)
SHP2 (PTPN11) interacts with phosphotyrosine-986 of the phosphorylated Leptin receptor (LEPR) (Carpenter et al. 1998). The corresponding site in mouse is phosphotyrosine-985 and in rat phosphotyrosine-986.
SHP2 and SOCS3 compete for the same binding site on LEPR. SHP2 activates MAPK signaling, probably by recruiting GRB2:SOS which activates RAS.
Inputs: LEP:p-LEPR:p-JAK2 [plasma membrane] + 2 PTPN11 [cytosol]
Outputs: LEP:p-LEPR:p-JAK2:SHP2 [plasma membrane]
Where:
  LEP:p-LEPR:p-JAK2:SHP2 = complex of LEP:p-LEPR:p-JAK2, 2 PTPN11
Evidence (PubMed): 9600917
Next: step 18

Step 18. JAK2 Phosphorylates SHP2 (PTPN11) in Response to Leptin
Phosphorylated JAK2 in the LEP:LEPR:JAK2:SHP2 complex phosphorylates SHP2 (Carpenter et al. 1998). Phosphorylated SHP2, in turn, activates the RAS-MAPK signaling pathway, possibly via GRB2:SOS.
Inputs: LEP:p-LEPR:p-JAK2:SHP2 [plasma membrane] + 4 ATP [cytosol]
Outputs: 4 ADP [cytosol] + LEP:p-LEPR:p-JAK2:p-SHP2 [plasma membrane]
Enzyme or catalyst: LEP:p-LEPR:p-JAK2:SHP2 [plasma membrane], protein tyrosine kinase activity (active unit: p-12Y-JAK2) (EC 2.7.10.2)
Where:
  LEP:p-LEPR:p-JAK2:p-SHP2 = complex of LEP:p-LEPR:p-JAK2, 2 p-Y542,Y580-PTPN11
  p-Y542,Y580-PTPN11: with O4'-phospho-L-tyrosine at 542, O4'-phospho-L-tyrosine at 580
Evidence (PubMed): 9600917

Step 19. Phosphorylated LEPR Binds SOCS3
As inferred from mouse, SOCS3 binds LEPR at phosphotyrosine-986 and phosphotyrosine-1079. SOCS3 competes with SHP2 (PTPN11) for phosphotyrosine-986 and with STAT5 for phosphotyrosine-1079. SOCS3 expression is upregulated by leptin and SOCS3 downregulates prolonged leptin signaling, providing a feedback loop to limit leptin's action.
Inputs: LEP:p-LEPR:p-JAK2 [plasma membrane] + 2 SOCS3 [cytosol]
Outputs: LEP:p-LEPR:p-JAK2:SOCS3 [plasma membrane]

Genes (11): IRS1, IRS2, JAK2, LEP, LEPR, PTPN11, SH2B1, SOCS3, STAT3, STAT5A, STAT5B